HLA-B: pathway-derived functional interactions
Reactome functional interaction network. Organism: Homo sapiens.

HLA-B inhibits (-) and is acted on by [catalysis, inhibition, same complex, shared input] SAR1B, SEC23A, SEC24A, SEC24B, SEC24C, SEC24D.
HLA-B is acted on by [catalysis, same complex, shared input] SEC13, SEC31A.
HLA-B is functionally linked, without direction, to [same complex, same reaction, shared input] ATG14, BECN1, PIK3C3, PIK3R4.
HLA-B is functionally linked, without direction, to [same complex, same reaction] DERL1, RPS27A, SELENOS, TMEM129, UBA52, UBB, UBC, UBE2J2, VCP.
HLA-B is functionally linked, without direction, to [same complex, shared input] B2M, CALR, CANX, CD247, CD3D, CD3E, CD3G, CD8A, CD8B, KIR3DL1, PDIA3, TAP1, TAP2, TAPBP, TRAC, TRAV19, TRAV29DV5, TRAV8-4, TRBC1, TRBV12-3, TRBV7-9, TYROBP.
HLA-B is functionally linked, without direction, to [same complex] KIR3DS1, LNPEP.
HLA-B is functionally linked, without direction, to [shared input] HLA-A, HLA-C, HLA-E, HLA-F, HLA-G, HLA-H, SNAP23, VAMP3, VAMP8.